Pathway: Signaling pathways regulating pluripotency of stem cells - Homo sapiens (human)
KEGG pathway hsa04550
Organism: Homo sapiens (human) (Eukaryotes > Animals > Mammals > Primates)
Class: Cellular Processes > Cellular community - eukaryotes

Pluripotent stem cells (PSCs) are basic cells with an indefinite self-renewal capacity and the potential to generate all the cell types of the three germinal layers. The types of PSCs known to date include embryonic stem (ES) and induced pluripotent stem (iPS) cells. ES cells are derived from the inner cell mass (ICM) of blastocyst-stage embryos. iPS cells are generated by reprogramming somatic cells back to pluripotent state with defined reprogramming factors, Oct4, Sox2, Klf4 and c-Myc (also known as Yamanaka factors). PSCs including ES cells and iPS cells are categorized into two groups by their morphology, gene expression profile and external signal dependence. Conventional mouse-type ES/iPS cells are called 'naive state' cells. They are mainly maintained under the control of LIF and BMP signaling. On the other hand, human-type ES/iPS cells, which are in need of Activin and FGF signaling, are termed 'primed state'. However, these signaling pathways converge towards the activation of a core transcriptional network that is similar in both groups and involves OCt4, Nanog and Sox2. The three transcription factors and their downstream target genes coordinately promote self-renewal and pluripotency.

[Interactions and regulation]
- LIF activates IL6ST/LIFR.
- IL6ST/LIFR activates JAK1/JAK2/JAK3, GRB2 and PIK3CA group (PIK3CA, PIK3CB, PIK3CD, PIK3R1, PIK3R2, PIK3R3).
- PIK3CA group indirectly activates AKT3/AKT1/AKT2.
- GRB2 indirectly activates MAP2K1/MAP2K2.
- MAP2K1/MAP2K2 activates MAPK1/MAPK3 by phosphorylation.
- MAPK1/MAPK3 inhibits TBX3.
- TBX3 induces expression of NANOGP8/NANOG.
- NANOGP8/NANOG induces expression of POU5F1/POU5F1B.
- POU5F1/POU5F1B induces expression of SOX2.
- SOX2 induces expression of NANOGP8/NANOG.
- JAK1/JAK2/JAK3 activates STAT3.
- STAT3 induces expression of KLF4 and MYC.
- KLF4 induces expression of SOX2.
- INHBA group (INHBA, INHBB, INHBC, INHBE) activates ACVR1C group (ACVR1C, ACVR1B, ACVR2A, ACVR2B).
- ACVR1C group activates SMAD2/SMAD3.
- NODAL activates ACVR1C group.
- BMP4 activates BMPR1A group (BMPR1A, BMPR1B, BMPR2, ACVR1).
- BMPR1A group activates SMAD1/SMAD5/SMAD9.
- BMPR1A group indirectly inhibits MAPK1/MAPK3 and MAPK14 group (MAPK14, MAPK11, MAPK13, MAPK12).
- SMAD1/SMAD5/SMAD9 induces expression of DUSP9 and ID1 group (ID1, ID2, ID3, ID4).
- SMAD1/SMAD5/SMAD9 binds SMAD4.
- DUSP9 inhibits MAPK1/MAPK3.
- WNT16 group (WNT16, WNT4, WNT1, WNT2, WNT3, WNT5A, WNT6, WNT7A, WNT7B, WNT8A, WNT8B, WNT10B, WNT11, WNT2B, WNT9A, WNT9B, WNT10A, WNT5B, WNT3A) activates FZD10 group (FZD10, FZD2, FZD5, FZD3, FZD1, FZD4, FZD6, FZD7, FZD8, FZD9).
- FZD10 group activates DVL1/DVL2/DVL3.
- DVL1/DVL2/DVL3 inhibits GSK3B.
- GSK3B inhibits CTNNB1 by phosphorylation.
- CTNNB1 inhibits TCF3.
- TCF3 represses expression of ESRRB.
- The complex of APC2/APC + AXIN1/AXIN2 + CTNNB1 activates TCF7.
- SMAD2/SMAD3 binds SMAD4.
- FGF2 activates FGFR1 group (FGFR1, FGFR3, FGFR2, FGFR4).
- FGFR1 group activates HRAS/KRAS/NRAS and PIK3CA group.
- HRAS/KRAS/NRAS activates RAF1.
- RAF1 activates MAP2K1/MAP2K2 by phosphorylation.
- IGF1 activates IGF1R.
- IGF1R activates PIK3CA group.
- GSK3B inhibits MYC by phosphorylation.

[Genes]
- AKT3 (10000): AKT serine/threonine kinase 3 [K04456; EC 2.7.11.1]
- COMMD3-BMI1 (100532731): COMMD3-BMI1 readthrough [K11459]
- APC2 (10297): APC regulator of Wnt signaling pathway 2 [K02085]
- PCGF3 (10336): polycomb group ring finger 3 [K11488]
- LEFTY1 (10637): left-right determination factor 1 [K04668]
- P3R3URF-PIK3R3 (110117499): P3R3URF-PIK3R3 readthrough [K02649]
- FZD10 (11211): frizzled class receptor 10 [K02842]
- ACVR1C (130399): activin A receptor type 1C [K13568; EC 2.7.11.30]
- MAPK14 (1432): mitogen-activated protein kinase 14 [K04441; EC 2.7.11.24]
- CTNNB1 (1499): catenin beta 1 [K02105]
- DLX5 (1749): distal-less homeobox 5 [K18489]
- DUSP9 (1852): dual specificity phosphatase 9 [K18498; EC 3.1.3.16, 3.1.3.48]
- DVL1 (1855): dishevelled segment polarity protein 1 [K02353]
- DVL2 (1856): dishevelled segment polarity protein 2 [K02353]
- DVL3 (1857): dishevelled segment polarity protein 3 [K02353]
- AKT1 (207): AKT serine/threonine kinase 1 [K04456; EC 2.7.11.1]
- AKT2 (208): AKT serine/threonine kinase 2 [K04456; EC 2.7.11.1]
- ESRRB (2103): estrogen related receptor beta [K08553]
- FGF2 (2247): fibroblast growth factor 2 [K18497]
- FGFR1 (2260): fibroblast growth factor receptor 1 [K04362; EC 2.7.10.1]
- FGFR3 (2261): fibroblast growth factor receptor 3 [K05094; EC 2.7.10.1]
- FGFR2 (2263): fibroblast growth factor receptor 2 [K05093; EC 2.7.10.1]
- FGFR4 (2264): fibroblast growth factor receptor 4 [K05095; EC 2.7.10.1]
- FZD2 (2535): frizzled class receptor 2 [K02235]
- GRB2 (2885): growth factor receptor bound protein 2 [K04364]
- GSK3B (2932): glycogen synthase kinase 3 beta [K03083; EC 2.7.11.26]
- ONECUT1 (3175): one cut homeobox 1 [K08026]
- HOXA1 (3198): homeobox A1 [K09301]
- HOXB1 (3211): homeobox B1 [K09301]
- HOXD1 (3231): homeobox D1 [K09301]
- APC (324): APC regulator of Wnt signaling pathway [K02085]
- HRAS (3265): HRas proto-oncogene, GTPase [K02833]
- ID1 (3397): inhibitor of DNA binding 1 [K04680]
- ID2 (3398): inhibitor of DNA binding 2 [K04680, K17693]
- ID3 (3399): inhibitor of DNA binding 3 [K04680, K17694]
- ID4 (3400): inhibitor of DNA binding 4 [K04680, K17695]
- IGF1 (3479): insulin like growth factor 1 [K05459]
- IGF1R (3480): insulin like growth factor 1 receptor [K05087; EC 2.7.10.1]
- IL6ST (3572): interleukin 6 cytokine family signal transducer [K05060]
- INHBA (3624): inhibin subunit beta A [K04667]
- INHBB (3625): inhibin subunit beta B [K04667, K22687]
- INHBC (3626): inhibin subunit beta C [K04667, K22688]
- ISL1 (3670): ISL LIM homeobox 1 [K09370]
- JAK1 (3716): Janus kinase 1 [K11217; EC 2.7.10.2]
- JAK2 (3717): Janus kinase 2 [K04447; EC 2.7.10.2]
- JAK3 (3718): Janus kinase 3 [K11218; EC 2.7.10.2]
- JARID2 (3720): jumonji and AT-rich interaction domain containing 2 [K11478]
- KRAS (3845): KRAS proto-oncogene, GTPase [K07827]
- NANOGP8 (388112): Nanog homeobox retrogene P8 [K10164]
- LIF (3976): LIF interleukin 6 family cytokine [K05419]
- LIFR (3977): LIF receptor subunit alpha [K05058]
- SMAD1 (4086): SMAD family member 1 [K04676]
- SMAD2 (4087): SMAD family member 2 [K04500]
- SMAD3 (4088): SMAD family member 3 [K04500, K23605]
- SMAD4 (4089): SMAD family member 4 [K04501]
- SMAD5 (4090): SMAD family member 5 [K16790]
- SMAD9 (4093): SMAD family member 9 [K16791]
- MEIS1 (4211): Meis homeobox 1 [K15613]
- MYC (4609): MYC proto-oncogene, bHLH transcription factor [K04377]
- MYF5 (4617): myogenic factor 5 [K18484]
- ZFHX3 (463): zinc finger homeobox 3 [K09378]
- NEUROG1 (4762): neurogenin 1 [K09081]
- NODAL (4838): nodal growth differentiation factor [K04666]
- NRAS (4893): NRAS proto-oncogene, GTPase [K07828]
- OTX1 (5013): orthodenticle homeobox 1 [K09326]
- PAX6 (5080): paired box 6 [K08031]
- WNT16 (51384): Wnt family member 16 [K01558]
- PIK3CA (5290): phosphatidylinositol-4,5-bisphosphate 3-kinase catalytic subunit alpha [K00922; EC 2.7.1.153]
- PIK3CB (5291): phosphatidylinositol-4,5-bisphosphate 3-kinase catalytic subunit beta [K00922; EC 2.7.1.153]
- PIK3CD (5293): phosphatidylinositol-4,5-bisphosphate 3-kinase catalytic subunit delta [K00922; EC 2.7.1.153]
- PIK3R1 (5295): phosphoinositide-3-kinase regulatory subunit 1 [K02649]
- PIK3R2 (5296): phosphoinositide-3-kinase regulatory subunit 2 [K02649]
- WNT4 (54361): Wnt family member 4 [K00408]
- POU5F1 (5460): POU class 5 homeobox 1 [K09367]
- POU5F1B (5462): POU class 5 homeobox 1B [K09367]
- RIF1 (55183): replication timing regulatory factor 1 [K11138]
- MAPK1 (5594): mitogen-activated protein kinase 1 [K04371; EC 2.7.11.24]
- MAPK3 (5595): mitogen-activated protein kinase 3 [K04371; EC 2.7.11.24]
- MAPK11 (5600): mitogen-activated protein kinase 11 [K04441; EC 2.7.11.24]
- MAPK13 (5603): mitogen-activated protein kinase 13 [K04441; EC 2.7.11.24]
- MAP2K1 (5604): mitogen-activated protein kinase kinase 1 [K04368; EC 2.7.12.2]
- MAP2K2 (5605): mitogen-activated protein kinase kinase 2 [K04369; EC 2.7.12.2]
- SMARCAD1 (56916): SNF2 related chromatin remodeling ATPase with DExD box 1 [K14439; EC 5.6.2.-]
- RAF1 (5894): Raf-1 proto-oncogene, serine/threonine kinase [K04366; EC 2.7.11.1]
- REST (5978): RE1 silencing transcription factor [K09222]
- MAPK12 (6300): mitogen-activated protein kinase 12 [K04441; EC 2.7.11.24]
- LHX5 (64211): LIM homeobox 5 [K18493]
- BMI1 (648): BMI1 proto-oncogene, polycomb ring finger [K11459]
- SKIL (6498): SKI like proto-oncogene [K18499]
- BMP4 (652): bone morphogenetic protein 4 [K04662]
- BMPR1A (657): bone morphogenetic protein receptor type 1A [K04673; EC 2.7.11.30]
- BMPR1B (658): bone morphogenetic protein receptor type 1B [K13578; EC 2.7.11.30]
- BMPR2 (659): bone morphogenetic protein receptor type 2 [K04671; EC 2.7.11.30]
- SOX2 (6657): SRY-box transcription factor 2 [K16796]
- STAT3 (6774): signal transducer and activator of transcription 3 [K04692]
- TBX3 (6926): T-box transcription factor 3 [K10177]
- TCF3 (6929): transcription factor 3 [K09063]
- TCF7 (6932): transcription factor 7 [K02620]
- LEFTY2 (7044): left-right determination factor 2 [K04668]
- WNT1 (7471): Wnt family member 1 [K03209]
- WNT2 (7472): Wnt family member 2 [K00182]
- WNT3 (7473): Wnt family member 3 [K00312]
- WNT5A (7474): Wnt family member 5A [K00444]
- WNT6 (7475): Wnt family member 6 [K00445]
- WNT7A (7476): Wnt family member 7A [K00572]
- WNT7B (7477): Wnt family member 7B [K00572]
- WNT8A (7478): Wnt family member 8A [K00714]
- WNT8B (7479): Wnt family member 8B [K00714]
- WNT10B (7480): Wnt family member 10B [K01357]
- WNT11 (7481): Wnt family member 11 [K01384]
- WNT2B (7482): Wnt family member 2B [K00182]
- WNT9A (7483): Wnt family member 9A [K01064]
- WNT9B (7484): Wnt family member 9B [K01064]
- ZIC3 (7547): Zic family zinc finger 3 [K18487]
- PCGF2 (7703): polycomb group ring finger 2 [K11460]
- FZD5 (7855): frizzled class receptor 5 [K02375]
- FZD3 (7976): frizzled class receptor 3 [K02329]
- NANOG (79923): Nanog homeobox [K10164]
- KAT6A (7994): lysine acetyltransferase 6A [K11305; EC 2.3.1.48]
- WNT10A (80326): Wnt family member 10A [K01357]
- ESX1 (80712): ESX homeobox 1 [K18491]
- WNT5B (81029): Wnt family member 5B [K00444]
- AXIN1 (8312): axin 1 [K02157]
- AXIN2 (8313): axin 2 [K04385]
- FZD1 (8321): frizzled class receptor 1 [K02432]
- FZD4 (8322): frizzled class receptor 4 [K02354]
- FZD6 (8323): frizzled class receptor 6 [K02376]
- FZD7 (8324): frizzled class receptor 7 [K02432]
- FZD8 (8325): frizzled class receptor 8 [K02375]
- FZD9 (8326): frizzled class receptor 9 [K02842]
- INHBE (83729): inhibin subunit beta E [K04667, K22689]
- PCGF6 (84108): polycomb group ring finger 6 [K11470]
- PCGF5 (84333): polycomb group ring finger 5 [K11489]
- PCGF1 (84759): polycomb group ring finger 1 [K11487]
- PIK3R3 (8503): phosphoinositide-3-kinase regulatory subunit 3 [K02649]
- HESX1 (8820): HESX homeobox 1 [K09354]
- WNT3A (89780): Wnt family member 3A [K00312]
- ACVR1 (90): activin A receptor type 1 [K04675; EC 2.7.11.30]
- ACVR1B (91): activin A receptor type 1B [K13567; EC 2.7.11.30]
- ACVR2A (92): activin A receptor type 2A [K04670; EC 2.7.11.30]
- ACVR2B (93): activin A receptor type 2B [K13596; EC 2.7.11.30]
- KLF4 (9314): KLF transcription factor 4 [K17846]
- HAND1 (9421): heart and neural crest derivatives expressed 1 [K09071]
- SETDB1 (9869): SET domain bifurcated histone lysine methyltransferase 1 [K11421; EC 2.1.1.366]

[Drugs]
- Palifermin (USAN/INN); Repifermin (USAN/INN); Sotatercept (USAN/INN); Momelotinib hydrochloride hydrate (JAN); Amcasertib (USAN/INN); Luspatercept (USAN/INN); Unesblin (USAN); Zilurgisertib (USAN/INN); Zilurgisertib fumarate (USAN); Fidrisertib (USAN/INN); Falbikitug (USAN/INN); Elritercept (USAN/INN); Prifetrastat (USAN); Frevecitinib (USAN/INN); Cibotercept (USAN/INN)

[Related pathways]
- MAPK signaling pathway; PI3K-Akt signaling pathway; Wnt signaling pathway; TGF-beta signaling pathway; JAK-STAT signaling pathway

[References]
- Bhartiya D and Lenka N (ed). Pluripotent Stem Cells InTech (2013) doi:10.5772/45917
- Hassani SN et al. Signaling roadmap modulating naive and primed pluripotency. Stem Cells Dev 23:193-208 (2014) doi:10.1089/scd.2013.0368
- Jaenisch R and Young R. Stem cells, the molecular circuitry of pluripotency and nuclear reprogramming. Cell 132:567-82 (2008) doi:10.1016/j.cell.2008.01.015
- Zhang H and Wang ZZ. Mechanisms that mediate stem cell self-renewal and differentiation. J Cell Biochem 103:709-18 (2008) doi:10.1002/jcb.21460
- Itoh F et al. Roles of TGF-beta family signals in the fate determination of pluripotent stem cells. Semin Cell Dev Biol 32C:98-106 (2014) doi:10.1016/j.semcdb.2014.05.017
- Saunders A et al. Concise review: pursuing self-renewal and pluripotency with the stem cell factor Nanog. Stem Cells 31:1227-36 (2013) doi:10.1002/stem.1384
- Kuijk EW et al. The different shades of mammalian pluripotent stem cells. Hum Reprod Update 17:254-71 (2011) doi:10.1093/humupd/dmq035
- Okita K and Yamanaka S. Intracellular signaling pathways regulating pluripotency of embryonic stem cells. Curr Stem Cell Res Ther 1:103-11 (2006) doi:10.2174/157488806775269061
- Niwa H et al. A parallel circuit of LIF signalling pathways maintains pluripotency of mouse ES cells. Nature 460:118-22 (2009) doi:10.1038/nature08113
- Nakai-Futatsugi Y and Niwa H. Transcription factor network in embryonic stem cells: heterogeneity under the stringency. Biol Pharm Bull 36:166-70 (2013) doi:10.1248/bpb.b12-00958
- Medvedev SP et al. Molecular basis of Mammalian embryonic stem cell pluripotency and self-renewal. Acta Naturae 2:30-46 (2010)
- Scheper W and Copray S. The molecular mechanism of induced pluripotency: a two-stage switch. Stem Cell Rev 5:204-23 (2009) doi:10.1007/s12015-009-9077-x
- Boyer LA et al. Core transcriptional regulatory circuitry in human embryonic stem cells. Cell 122:947-56 (2005) doi:10.1016/j.cell.2005.08.020
- Wang L et al. The THO complex regulates pluripotency gene mRNA export and controls embryonic stem cell self-renewal and somatic cell reprogramming. Cell Stem Cell 13:676-90 (2013) doi:10.1016/j.stem.2013.10.008
- Hasegawa Y et al. CCL2 enhances pluripotency of human induced pluripotent stem cells by activating hypoxia related genes. Sci Rep 4:5228 (2014) doi:10.1038/srep05228
- Sui L et al. Signaling pathways during maintenance and definitive endoderm differentiation of embryonic stem cells. Int J Dev Biol 57:1-12 (2013) doi:10.1387/ijdb.120115ls
- Do JT and Scholer HR. Regulatory circuits underlying pluripotency and reprogramming. Trends Pharmacol Sci 30:296-302 (2009) doi:10.1016/j.tips.2009.03.003
- Pan G and Thomson JA. Nanog and transcriptional networks in embryonic stem cell pluripotency. Cell Res 17:42-9 (2007) doi:10.1038/sj.cr.7310125
- Loh YH et al. The Oct4 and Nanog transcription network regulates pluripotency in mouse embryonic stem cells. Nat Genet 38:431-40 (2006) doi:10.1038/ng1760
- Loh YH et al. Molecular framework underlying pluripotency. Cell Cycle 7:885-91 (2008) doi:10.4161/cc.7.7.5636
- Greenow K and Clarke AR. Controlling the stem cell compartment and regeneration in vivo: the role of pluripotency pathways. Physiol Rev 92:75-99 (2012) doi:10.1152/physrev.00040.2010
